Pathway: polypeptide chain elongation
Organism: Cyanothece sp. (strain PCC 7425 / ATCC 29141)

Class: Protein biosynthesis

Member: Elongation factor P, gene efp (Cyan7425_0679), UniProt B8HV20
  Location: Cytoplasm
  Function: Involved in peptide bond synthesis. Stimulates efficient translation and peptide-bond synthesis on native or reconstituted 70S ribosomes in vitro. Probably functions indirectly by altering the affinity of the ribosome for aminoacyl-tRNA, thus increasing their reactivity as acceptors for peptidyl transferase.
  Evidence for the pathway: by sequence model
